Organism: Mus musculus

Ligands in cell-cell communication lists:
- Tnfsf9 (Tumor necrosis factor ligand superfamily member 9): listed by CellTalkDB; PMID 22885069

Receptor: Tmem126a
Protein name: Transmembrane protein 126A